Equation: 2 N-(3-carboxypropanoyl)-N-hydroxyputrescine + 2 ATP = putrebactin + 2 AMP + 2 diphosphate + 2 H(+)
Left side:
- 2 x N-(3-carboxypropanoyl)-N-hydroxyputrescine [N-(3-carboxypropanoyl)-N-hydroxyputrescine zwitterion]: CHEBI:229776; formula C8H16N2O4, charge 0; SMILES [NH3+]CCCCN(O)C(=O)CCC(=O)[O-]
- 2 x ATP [ATP(4−)]: CHEBI:30616; formula C10H12N5O13P3, charge -4; SMILES Nc1ncnc2c1ncn2[C@@H]1O[C@H](COP(=O)([O-])OP(=O)([O-])OP(=O)([O-])[O-])[C@@H](O)[C@H]1O
Right side:
- putrebactin: CHEBI:50432; formula C16H28N4O6, charge 0; SMILES O=C1CCC(=O)N(O)CCCCNC(=O)CCC(=O)N(O)CCCCN1
- 2 x AMP [adenosine 5'-monophosphate(2−)]: CHEBI:456215; formula C10H12N5O7P, charge -2; SMILES Nc1ncnc2c1ncn2[C@@H]1O[C@H](COP(=O)([O-])[O-])[C@@H](O)[C@H]1O
- 2 x diphosphate [diphosphate(3−)]: CHEBI:33019; formula HO7P2, charge -3; SMILES O=P([O-])([O-])OP(=O)([O-])O
- 2 x H(+) [hydron]: CHEBI:15378; formula H, charge 1; SMILES [H+]
Reaction SMILES (left to right): [NH3+]CCCCN(O)C(=O)CCC(=O)[O-].[NH3+]CCCCN(O)C(=O)CCC(=O)[O-].NC1=NC=NC2=C1N=CN2[C@@H]1O[C@H](COP(=O)([O-])OP(=O)([O-])OP(=O)([O-])[O-])[C@@H](O)[C@H]1O.NC1=NC=NC2=C1N=CN2[C@@H]1O[C@H](COP(=O)([O-])OP(=O)([O-])OP(=O)([O-])[O-])[C@@H](O)[C@H]1O>>O=C1CCC(=O)N(O)CCCCNC(=O)CCC(=O)N(O)CCCCN1.NC1=NC=NC2=C1N=CN2[C@@H]1O[C@H](COP(=O)([O-])[O-])[C@@H](O)[C@H]1O.NC1=NC=NC2=C1N=CN2[C@@H]1O[C@H](COP(=O)([O-])[O-])[C@@H](O)[C@H]1O.O=P([O-])([O-])OP(=O)([O-])O.O=P([O-])([O-])OP(=O)([O-])O.[H+].[H+]
Status: approved, chemically balanced.

Enzymes curated in Swiss-Prot (2 proteins, 2 organisms):
- Shewanella sp. (strain MR-4): pubC (P0DXD6; physiological direction left-to-right; experimental; PMID:18630910)
- Shewanella sp. (strain MR-7): pubC (Q0HWI9; physiological direction left-to-right; experimental; PMID:18630910)

Literature: PMID:18630910

Enzyme classification: EC 6.3.2.63, putrebactin synthase
Cross-references: MetaCyc RXN-24286
Comment: Multi-step reaction: RHEA:79283 + RHEA:79287
Rhea entry RHEA:79279.
